CellML model, repository ModelEngineering/ExplorerSB: Cross-bridge phosphorylation and regulation of latch state in smooth muscle

Publication: PMID 3337223

This CellML model runs in both OpenCell and COR to replicate the published results (figure 6a). The units have been checked and they are consistent.
ABSTRACT: We have developed a minimum kinetic model for cross-bridge interactions with the thin filament in smooth muscle. The model hypothesizes two types of cross-bridge interactions: 1) cycling phosphorylated cross bridges and 2) noncycling dephosphorylated cross bridges ("latch bridges"). The major assumptions are that 1) Ca2+-dependent myosin phosphorylation is the only postulated regulatory mechanism, 2) each myosin head acts independently, and 3) latch bridges are formed by dephosphorylation of an attached cross bridge. Rate constants were resolved by fitting data on the time courses of myosin phosphorylation and stress development. Comparison of the rate constants indicates that latch-bridge detachment is the rate-limiting step. Model simulations predicted a hyperbolic dependence of steady-state stress on myosin phosphorylation, which corresponded with the experimental observation of high values of stress with low levels of phosphorylation in intact tissues. Model simulations also predicted the experimental observation that an initial phosphorylation transient only accelerates stress development, with no effect on the final steady-state levels of stress. Because the only Ca2+-dependent regulatory mechanism in this model was activation of myosin light chain kinase, these results are consistent with the hypothesis that myosin phosphorylation is both necessary and sufficient for the development of the latch state.
The original paper reference is cited below:
Cross-bridge phosphorylation and regulation of latch state in smooth muscle, Hai CM, Murphy RA, 1988, American Journal of Physiology, 254, C99-C106. PubMed ID: 3337223

Component M
  values: M = 1
  d(M)/dtime = -k1 * M + k2 * Mp + k7 * AM
Component Mp
  values: Mp = 0
  d(Mp)/dtime = k4 * AMp + k1 * M - (k2 + k3) * Mp
Component AMp
  values: AMp = 0
  d(AMp)/dtime = k3 * Mp + k6 * AM - (k5 + k4) * AMp
Component AM
  values: AM = 0
  d(AM)/dtime = k5 * AMp - (k6 + k7) * AM
Component phosphorylation
  phosphorylation = AMp + Mp
Component stress
  stress = AMp + AM
Component model_parameters
  values: k2 = 0.5 first order rate constant, k5 = 0.5 first order rate constant, k3 = 0.4 first order rate constant, k4 = 0.1 first order rate constant, k7 = 0.01 first order rate constant
  k1 = {0.55 if time >= 0 and time < 5; otherwise 0.3}
  k6 = k1